Automatic matches of the figure's words to Homo sapiens gene names (unchecked): EGFR, EGF, AR, FGFR2, ETV4, ETV5, FGFR1

Caption: Mechanisms underlying the sex-specific establishment of the Wolffian duct. In the XX embryo, COUP-TFII in the Wolffian duct (or WD) mesenchyme suppresses Fgf expression and in the absence of FGF signaling and the Wolffian duct epithelium degenerates. On the other hand, in the XY embryo, testis-derived androgens activate androgen receptor (AR) and initiate the survival program via mesenchymal–epithelial crosstalk. The activated AR induces expression of growth factor EGF (epidermal growth factors) or other unknown factors in the mesenchyme. EGF binds its receptor EGFR in Wolffian duct epithelium, which presumably actives p-ERK and ETV4/5-mediated survival pathway in the epithelium. Additional AR action in the mesenchyme somehow antagonizes COUP-TFII’s inhibition of Fgf. As a result, FGF production is enhanced, which may promote Wolffian duct survival via the FGFR2/p-ERK pathway. Although EGFR and FGFR1 are expressed in the mesenchyme, it remains unclear about specific effects of EGF and FGF on mesenchymal cells during AR promoted Wolffian duct maintenance.
Paper: A tale of two tracts: history, current advances, and future directions of research on sexual differentiation of reproductive tracts. Fei Zhao, et al. Biol Reprod. 2019 Sep;101(3):602-616. PMC6791057, F2
Pathway figure: Mechanisms underlying the sex-specific establishment of the Wolffian duct
